MIN7 (SGD:S000087085)
Organism: Saccharomyces cerevisiae S288C
Type: Gene Ontology causal activity model

Annotated activities:
- MIN7 has no recorded biological process [no data found: GO_REF:0000015]
- MIN7 has no recorded molecular function [no data found: GO_REF:0000015]
Other statements:
- MIN7 (active in cytosol) [direct assay: PMID 40704575]